Csnk1e: innate immunity interactions
Curated in InnateDB. Organism: Mus musculus.

- Csnk1e interacts with Traf3 (physical association). anti bait coimmunoprecipitation, macrophage, peritoneal macrophage, PMID 26928339
- Csnk1e physically interacts with Socs3 (physical interaction). coimmunoprecipitation, lymphocyte, bone marrow cell line, PMID 15070676
- Phosphorylation of Ctnnb1 by Csnk1e (phosphorylation; Csnk1e as enzyme, Ctnnb1 as enzyme target). in-gel kinase assay, PMID 12417018